epoxysqualene biosynthesis
Source: HumanCyc, through Pathway Commons. Organism: Homo sapiens.
Genes (2): FDFT1, SQLE
Small molecules (7): (S)-2,3-epoxysqualene; 2-trans,6-trans-farnesyl diphosphate(3-); presqualene diphosphate(3-); selenite(2-); squalene; tellurite; zaragozic acid C
Pathway Commons derived these pairs by rule from the database's reactions. Any PMIDs belong to those reactions, and may not test the pair.

Network:
Each of selenite(2-), tellurite affects SQLE [PMID 10666321].
zaragozic acid C affects FDFT1 [PMID 7864626].
FDFT1 catalyses a step that precedes the step catalysed by SQLE [PMID 7864626, 10666321, 10896663].
squalene is consumed under control of SQLE [PMID 10666321].
2-trans,6-trans-farnesyl diphosphate(3-) is consumed under control of FDFT1 [PMID 1318747, 7864626, 10896663].
presqualene diphosphate(3-) is consumed under control of FDFT1 [PMID 7864626].
squalene is used to produce (S)-2,3-epoxysqualene [PMID 1964954, 10666321].
2-trans,6-trans-farnesyl diphosphate(3-) is used to produce presqualene diphosphate(3-) [PMID 1527001, 7864626, 8509416, 11108725, 17180682].
presqualene diphosphate(3-) is used to produce squalene [PMID 1527001, 7864626, 8509416, 10449533].
FDFT1 controls production of squalene [PMID 1318747, 7864626, 10896663]; presqualene diphosphate(3-) [PMID 7864626].
SQLE controls production of (S)-2,3-epoxysqualene [PMID 10666321].